Limonins
Rattus norvegicus, Comparative Toxicogenomics Database, MeSH D036701

Effects on cell and tissue processes:
- [Sodium Fluoride affects metabolic process] which results in increased abundance of Limonins, in Serum (PMID 34089294)
